Methionine Salvage

Functional roles, each with the reactions it catalyses.

5'-methylthioadenosine nucleosidase (EC 3.2.2.16)
  H2O + S-Adenosyl-homocysteine <=> Adenine + S-Ribosylhomocysteine (rxn00143)
  H2O + 5-Methylthioadenosine <=> Adenine + 5-Methylthio-D-ribose (rxn01021)
5-methylthioribose kinase (EC 2.7.1.100)
  ATP + 5-Methylthio-D-ribose <=> ADP + H+ + methylthioribose-1-phosphate (rxn02894)
Methylthioribose-1-phosphate isomerase (EC 5.3.1.23)
  methylthioribose-1-phosphate <=> methylthioribulose-1-phosphate (rxn03057)
Methylthioribulose-1-phosphate dehydratase (EC 4.2.1.109)
  methylthioribulose-1-phosphate => H2O + 2,3-diketo5-methylthio-1-phosphopentane (rxn05104)
2,3-diketo-5-methylthiopentyl-1-phosphate enolase
  2,3-diketo5-methylthio-1-phosphopentane <=> 2-Hydroxy-3-keto-5-methylthiopentenyl-1-phosphate (rxn05105)
2,3-diketo-5-methylthiopentyl-1-phosphate enolase-phosphatase (EC 3.1.3.77)
  2,3-diketo5-methylthio-1-phosphopentane <=> 2-Hydroxy-3-keto-5-methylthiopentenyl-1-phosphate (rxn05105)
  H2O + 2-Hydroxy-3-keto-5-methylthiopentenyl-1-phosphate => Phosphate + 1,2-dihydroxy-3-keto-5-methylthiopentene (rxn05106)
2-hydroxy-3-keto-5-methylthiopentenyl-1-phosphate phosphatase
  H2O + 2-Hydroxy-3-keto-5-methylthiopentenyl-1-phosphate => Phosphate + 1,2-dihydroxy-3-keto-5-methylthiopentene (rxn05106)
1,2-dihydroxy-3-keto-5-methylthiopentene dioxygenase (EC 1.13.11.54)
  O2 + 1,2-dihydroxy-3-keto-5-methylthiopentene => Formate + 2 H+ + 4-methylthio 2-oxobutyrate (rxn05092)
Glutamine-dependent 2-keto-4-methylthiobutyrate transaminase
  L-Glutamate + 4-methylthio 2-oxobutyrate <=> 2-Oxoglutarate + L-Methionine (rxn05108)
Branched-chain amino acid aminotransferase (EC 2.6.1.42)
  2-Oxoglutarate + L-Leucine <=> L-Glutamate + 4MOP (rxn00806)
  2-Oxoglutarate + L-Valine <=> L-Glutamate + 3-Methyl-2-oxobutanoate (rxn00903)
  2-Oxoglutarate + L-Isoleucine <=> L-Glutamate + 3MOP (rxn01575)
5'-methylthioadenosine phosphorylase (EC 2.4.2.28)
  Phosphate + 5-Methylthioadenosine <=> Adenine + methylthioribose-1-phosphate (rxn01022)

Class: Amino Acids and Derivatives > Lysine, threonine, methionine, and cysteine